MNXR119017: F420H2:quinone oxidoreductase

Reaction: an electron-transfer quinol (MNXM162252) + an oxidized factor 420 (MNXM737667) = an electron-transfer quinone (MNXM2824) + a reduced factor 420 (MNXM5291)
Not balanced or not checked.
Compounds:
- an electron-transfer quinol (MNXM162252; metacycM:ETR-Quinols), C6H2O2*4, charge 0, SMILES [*]C1=C([*])C(O)=C([*])C([*])=C1O
- an oxidized factor 420 (MNXM737667; metacycM:Oxidized-Factor-F420), C19H20N3O11P*, charge -1, SMILES [*]C(=O)[C@H](C)OP(=O)([O-])OC[C@@H](O)[C@@H](O)[C@@H](O)CN1C2=CC(O)=CC=C2C=C2C(=O)NC(=O)N=C21
- an electron-transfer quinone (MNXM2824; metacycM:ETR-Quinones), C6O2*4, charge 0, SMILES [*]C1=C([*])C(=O)C([*])=C([*])C1=O
- a reduced factor 420 (MNXM5291; metacycM:Reduced-Factor-F420), C19H22N3O11P*, charge -1, SMILES [*]C(=O)[C@H](C)OP(=O)([O-])OC[C@@H](O)[C@@H](O)[C@@H](O)CN1C2=CC(O)=CC=C2CC2=C1NC(=O)NC2=O
EC numbers: 1.1.98.4 (F420H2:quinone oxidoreductase)

The same reaction in each source database:
- MetaCyc RXN-14920: an electron-transfer quinol + an oxidized factor 420 = an electron-transfer quinone + a reduced factor 420
- ModelSEED rxn48254: H+ + ETR-Quinols + Oxidized-Factor-F420 = ETR-Quinones + Reduced-Factor-F420
